# FimZ regulon

Organism: Escherichia coli K-12 MG1655
Source: RegulonDB 14.5
Regulator type: transcription factor
Targets: 5 genes (5 activated, 0 repressed, 0 both)
Site symmetry: inverted-repeat
Sequences: binding site in capitals, flanks in lower case

Regulated transcription units and genes:
- sfmAC: sfmA, putative fimbrial protein SfmA; sfmC, putative fimbrial chaperone SfmC
    activator, site aaggattaagATAATTTAAGAAATACCTGACAATATAAAAAGAATTTTCAGCCTGGTAATTTAccgcttcagg at -231.0 from the first gene; weak evidence (chip-pcr evidence; electrophoretic mobility shift assay with purified protein evidence; luciferase reporter gene assay evidence; high-throughput expression microarray evidence; quantitative reverse transcription polymerase chain reaction evidence). PMID 36057789
- puuD: puuD, γ-glutamyl-γ-aminobutyrate hydrolase
    activator; weak evidence (chip-pcr evidence; luciferase reporter gene assay evidence; high-throughput expression microarray evidence; quantitative reverse transcription polymerase chain reaction evidence). PMID 36057789
- puuC: puuC, γ-glutamyl-γ-aminobutyraldehyde dehydrogenase
    activator; weak evidence (chip-pcr evidence; high-throughput expression microarray evidence). PMID 36057789
- puuB: puuB, γ-glutamylputrescine oxidase
    activator; weak evidence (high-throughput expression microarray evidence; reverse transcription polymerase chain reaction evidence). PMID 36057789

Encoded by: fimZ
Also called: YbcA; FimZ
Active forms: FimZ
